Tep1 (MGI:MGI:109573)
GO-CAM causal activity model. Organism: Mus musculus.

Annotated activities:
- Tep1 acts causally upstream of or within not telomere maintenance via telomerase [genetic interaction: PMID 15169895]
Other statements:
- Tep1 (located in cytoplasm) [sequence orthology: PMID 7876352]
- Tep1 (located in nuclear matrix) [sequence orthology: PMID 7876352]